EC 2.7.7.64: UTP-monosaccharide-1-phosphate uridylyltransferase

Other names: UDP-sugar pyrophosphorylase; USP
Class: Transferases (EC 2.-.-.-) > Transferring phosphorus-containing groups (EC 2.7.-.-) > Nucleotidyltransferases (EC 2.7.7.-)
Reaction catalysed:
- a monosaccharide 1-phosphate + UTP + H(+) = a UDP-monosaccharide + diphosphate
Rhea reactions: a monosaccharide 1-phosphate + UTP + H(+) = a UDP-monosaccharide + diphosphate (RHEA:13205)
Comments:
- The reaction can occur in either direction and it has been postulated that MgUTP and Mg-diphosphate are the actual substrates.
- Catalyzes the formation of UDP-Glc, UDP-Gal, UDP-GlcA, UDP-L-Ara and UDP-Xyl, showing broad substrate specificity toward monosaccharide 1-phosphates.
- Mannose 1-phosphate, L-fucose 1-phosphate and glucose 6-phosphate are not substrates and UTP cannot be replaced by other nucleotide triphosphates.
Cofactors recorded on its proteins: Mg(2+) (6), Mn(2+) (6)

Swiss-Prot proteins (6 in 6 organisms):
- Arabidopsis thaliana (Mouse-ear cress): USP (Q9C5I1)
- Cucumis melo (Muskmelon): USP (Q0GZS3)
- Glycine max (Soybean) (Glycine hispida): USP1 (Q09WE7)
- Oryza sativa subsp. indica (Rice): USP (A2YGP6)
- Oryza sativa subsp. japonica (Rice): USP (Q5Z8Y4)
- Pisum sativum (Garden pea) (Lathyrus oleraceus): USP (Q5W915)
